Relations of Homo sapiens spermine(4+) in Recon X, through Pathway Commons
The pairs below are inferred automatically from reactions and complexes. Any citations are for those, not for the pair itself.

spermine(4+) is produced from N(1)-acetylsperminium(3+) [PMID 10978316]; S-adenosylmethioninaminium [PMID 7546290]; coenzyme A(4-) [PMID 10978316]; spermidine(3+) [PMID 7546290].
spermine(4+) is used to produce N(1)-acetylsperminium(3+) [PMID 1985966, 10978316, 15784477]; ammonium [PMID 7040832, 10047787]; coenzyme A(4-) [PMID 1985966, 10978316, 15784477]; hydrogen peroxide [PMID 7040832, 10047787, 11454677, 12141946, 12727196]; spermine monoaldehyde(+3) [PMID 7040832, 10047787].
spermine(4+) reacts with acetyl-CoA(4-) [PMID 1985966, 10978316, 15784477].